Enzyme: XA21
Organism: Oryza sativa subsp. indica
Source: iPTMnet
Note: the organism is that of the substrates

Substrates (phosphorylation sites) (1):
- XA21: S686 (UniProt); S689 (UniProt); T688 (UniProt); T705 (UniProt); PMID 16460508, 20118235
